Organism: Brucella suis biovar 1 (strain 1330)

Sub-pathway: CoA from (R)-pantothenate
Step 1 of 5: Pantothenate kinase, gene coaA (BR2087), UniProt P63809, EC 2.7.1.33
  (R)-pantothenate + ATP = (R)-4'-phosphopantothenate + ADP + H(+) [RHEA:16373]
  Location: Cytoplasm
  Evidence for the pathway: by sequence model
Step 4 of 5: Phosphopantetheine adenylyltransferase, gene coaD (BR1095), UniProt P63815, EC 2.7.7.3
  (R)-4'-phosphopantetheine + ATP + H(+) = 3'-dephospho-CoA + diphosphate [RHEA:19801]
  Cofactors: Mg(2+)
  Location: Cytoplasm
  Evidence for the pathway: by sequence model
Step 5 of 5: Dephospho-CoA kinase, gene coaE (BR2070), UniProt P63825, EC 2.7.1.24
  3'-dephospho-CoA + ATP = ADP + CoA + H(+) [RHEA:18245]
  Location: Cytoplasm
  Evidence for the pathway: by sequence model

Pathway: coenzyme A biosynthesis (cofactor biosynthesis) in Brucella suis biovar 1 (strain 1330).
